ModelSEED biochemistry: EC 6.1.1 (part 1 of 2)

127 reactions.

Aspartate--tRNA ligase (rxn26753): ATP + L-Aspartate + ASN-tRNAs <=> PPi + AMP + H+ + L-aspartyl-tRNAAsn. EC 6.1.1.-; MetaCyc RXN490-3616; also called Aspartate translase; Aspartate-tRNA synthetase
Aspartate--tRNA ligase (rxn38672): ATP + L-Aspartate + ASN-tRNAs <=> PPi + AMP + H+ + L-aspartyl-tRNAAsn. EC 6.1.1.-; MetaCyc RXN490-3616; also called Aspartate translase; Aspartate-tRNA synthetase; obsolete duplicate of rxn26753
L-Tyrosine:tRNA(Tyr) ligase (AMP-forming) (rxn06280): ATP + L-Tyrosine + tRNA(Tyr) <=> PPi + AMP + H+ + L-Tyrosyl-tRNA(Tyr). EC 6.1.1.1; KEGG R02918; BiGG MSY1, TYRTRS, TYRTRSm, TYS1; Rhea 10220, 10221, 10222, 10223; also called Tyrosyl-tRNA synthetase; tyrosine--trna ligase; tyrosyl-tRNA synthetase; not balanced as written (MI:C:10/H:16/O:13/P:2/R:1|CI:-1)
tyrosine-tRNA ligase (rxn27399): ATP + L-Tyrosine + TYR-tRNAs <=> PPi + AMP + H+ + Charged-TYR-tRNAs. EC 6.1.1.1; MetaCyc TYROSINE--TRNA-LIGASE-RXN; also called L-tyrosine:tRNATyr ligase (AMP-forming); Tyrosine translase; Tyrosyl-tRNA synthetase
Tyrosyl-tRNA synthetase, mitochondrial (rxn30167): ATP + L-Tyrosine + tRNA(Tyr) <=> PPi + AMP + H+ + L-Tyrosyl-tRNA(Tyr). EC 6.1.1.1; KEGG R02918; BiGG MSY1, TYRTRS, TYRTRSm, TYS1; Rhea 10220, 10221, 10222, 10223; also called L-Tyrosine:tRNA(Tyr) ligase (AMP-forming); Tyrosyl-tRNA synthetase; tyrosine--trna ligase; tyrosyl-tRNA synthetase; not balanced as written (MI:C:10/H:16/O:13/P:2/R:1|CI:-1); obsolete duplicate of rxn06280
TYROSINE--TRNA-LIGASE-RXN.d (rxn38819): ATP + L-Tyrosine + TYR-tRNAs <=> PPi + AMP + H+ + Charged-TYR-tRNAs. EC 6.1.1.1; MetaCyc TYROSINE--TRNA-LIGASE-RXN; also called L-tyrosine:tRNATyr ligase (AMP-forming); Tyrosine translase; Tyrosyl-tRNA synthetase; tyrosine-tRNA ligase; obsolete duplicate of rxn27399
unnamed reaction (rxn41935): ATP + L-Tyrosine + TYR-tRNAs <=> PPi + AMP. EC 6.1.1.1; MetaCyc TYROSINE--TRNA-LIGASE-RXN; not balanced as written (MI:C:-37/H:-45/N:-12/O:-23/P:-3/R:-1|CI:1)
L-Tryptophan -tRNA(Trp) ligase (AMP-forming) (rxn06448): ATP + L-Tryptophan + tRNA(Trp) <=> PPi + AMP + H+ + L-Tryptophanyl-tRNA(Trp). EC 6.1.1.2; KEGG R03664; BiGG TRPTRS, TRPTRSm; Rhea 24080, 24081, 24082, 24083; also called Tryptophanyl-tRNA synthetase; tryptophan--trna ligase; not balanced as written (MI:C:10/H:16/O:13/P:2/R:1|CI:-1)
TrpRS (rxn27394): ATP + L-Tryptophan + TRP-tRNAs <=> PPi + AMP + 2 H+ + Charged-TRP-tRNAs. EC 6.1.1.2; MetaCyc TRYPTOPHAN--TRNA-LIGASE-RXN; also called L-tryptophan-tRNATrp ligase (AMP-forming); L-tryptophan:tRNATrp ligase (AMP-forming); Tryptophan translase; Tryptophan--tRNA ligase
Tryptophan translase (rxn29937): ATP + L-Tryptophan + TRP-tRNAs <=> PPi + AMP + 2 H+ + Charged-TRP-tRNAs. EC 6.1.1.2; MetaCyc TRYPTOPHAN--TRNA-LIGASE-RXN; also called L-tryptophan-tRNATrp ligase (AMP-forming); L-tryptophan:tRNATrp ligase (AMP-forming); TrpRS; Tryptophan--tRNA ligase; obsolete duplicate of rxn27394, rxn38817
Tryptophanyl-tRNA synthetase, mitochondrial (rxn30443): ATP + L-Tryptophan + tRNA(Trp) <=> PPi + AMP + H+ + L-Tryptophanyl-tRNA(Trp). EC 6.1.1.2; KEGG R03664; BiGG TRPTRS, TRPTRSm; Rhea 24080, 24081, 24082, 24083; also called L-Tryptophan -tRNA(Trp) ligase (AMP-forming); Tryptophanyl-tRNA synthetase; tryptophan--trna ligase; not balanced as written (MI:C:10/H:16/O:13/P:2/R:1|CI:-1); obsolete duplicate of rxn06448
TRYPTOPHAN--TRNA-LIGASE-RXN.d (rxn38817): ATP + L-Tryptophan + TRP-tRNAs <=> PPi + AMP + 2 H+ + Charged-TRP-tRNAs. EC 6.1.1.2; MetaCyc TRYPTOPHAN--TRNA-LIGASE-RXN; also called L-tryptophan-tRNATrp ligase (AMP-forming); L-tryptophan:tRNATrp ligase (AMP-forming); TrpRS; Tryptophan translase; obsolete duplicate of rxn27394, rxn29937
unnamed reaction (rxn46484): ATP + L-Tryptophan + TRP-tRNAs <=> PPi + AMP. EC 6.1.1.2; MetaCyc TRYPTOPHAN--TRNA-LIGASE-RXN; not balanced as written (MI:C:-39/H:-46/N:-13/O:-22/P:-3/R:-1|CI:1)
L-Threonine:tRNA(Thr) ligase (AMP-forming) (rxn06447): ATP + L-Threonine + tRNA(Thr) <=> PPi + AMP + 2 H+ + L-Threonyl-tRNA(Thr). EC 6.1.1.3; KEGG R03663; BiGG MST1, THRTRS, THRTRSm, THS1; Rhea 24624, 24625, 24626, 24627; also called Threonyl-tRNA synthetase; threonine--trna ligase; not balanced as written (MI:C:5/H:13/N:-5/O:13/P:2/R:2)
threonyl-transfer ribonucleic acid synthetase (rxn27324): ATP + L-Threonine + THR-tRNAs <=> PPi + AMP + 2 H+ + Charged-THR-tRNAs. EC 6.1.1.3; MetaCyc THREONINE--TRNA-LIGASE-RXN; also called L-threonine:tRNAThr ligase (AMP-forming); TRS; threonine translase; threonine-tRNA ligase
Threonyl-tRNA synthetase, mitochondrial (rxn30166): ATP + L-Threonine + tRNA(Thr) <=> PPi + AMP + 2 H+ + L-Threonyl-tRNA(Thr). EC 6.1.1.3; KEGG R03663; BiGG MST1, THRTRS, THRTRSm, THS1; Rhea 24624, 24625, 24626, 24627; also called L-Threonine:tRNA(Thr) ligase (AMP-forming); Threonyl-tRNA synthetase; threonine--trna ligase; not balanced as written (MI:C:5/H:13/N:-5/O:13/P:2/R:2); obsolete duplicate of rxn06447
unnamed reaction (rxn44292): ATP + L-Threonine + THR-tRNAs <=> PPi + AMP. EC 6.1.1.3; MetaCyc THREONINE--TRNA-LIGASE-RXN; not balanced as written (MI:C:-32/H:-43/N:-12/O:-23/P:-3/R:-1|CI:1)
L-Leucine:tRNA(Leu) ligase (AMP-forming) (rxn06441): ATP + L-Leucine + tRNA(Leu) <=> PPi + AMP + H+ + L-Leucyl-tRNA. EC 6.1.1.4; KEGG R03657; BiGG CDC60, LEUTRS, LEUTRSm, NAM2; Rhea 11688, 11689, 11690, 11691; also called Leucyl-tRNA synthetase; leucine--trna ligase; not balanced as written (MI:C:10/H:16/O:13/P:2/R:1|CI:-1)
leucine-tRNA synthetase (rxn20029): ATP + L-Leucine + LEU-tRNAs <=> PPi + AMP + H+ + Charged-LEU-tRNAs. EC 6.1.1.4; MetaCyc LEUCINE--TRNA-LIGASE-RXN; also called L-leucine:tRNALeu ligase (AMP-forming); leucine translase; leucine-tRNA ligase; leucyl-tRNA synthetase
Leucyl-tRNA synthetase, mitochondrial (rxn30168): ATP + L-Leucine + tRNA(Leu) <=> PPi + AMP + H+ + L-Leucyl-tRNA. EC 6.1.1.4; KEGG R03657; BiGG CDC60, LEUTRS, LEUTRSm, NAM2; Rhea 11688, 11689, 11690, 11691; also called L-Leucine:tRNA(Leu) ligase (AMP-forming); Leucyl-tRNA synthetase; leucine--trna ligase; not balanced as written (MI:C:10/H:16/O:13/P:2/R:1|CI:-1); obsolete duplicate of rxn06441
LEUCINE--TRNA-LIGASE-RXN.d (rxn38165): ATP + L-Leucine + LEU-tRNAs <=> PPi + AMP + H+ + Charged-LEU-tRNAs. EC 6.1.1.4; MetaCyc LEUCINE--TRNA-LIGASE-RXN; also called L-leucine:tRNALeu ligase (AMP-forming); leucine translase; leucine-tRNA ligase; leucine-tRNA synthetase; obsolete duplicate of rxn20029
unnamed reaction (rxn44809): ATP + L-Leucine + LEU-tRNAs <=> PPi + AMP. EC 6.1.1.4; MetaCyc LEUCINE--TRNA-LIGASE-RXN; not balanced as written (MI:C:-34/H:-47/N:-12/O:-22/P:-3/R:-1|CI:1)
L-Isoleucine:tRNA(Ile) ligase (AMP-forming) (rxn06440): ATP + L-Isoleucine + tRNA(Ile) <=> PPi + AMP + H+ + L-Isoleucyl-tRNA(Ile). EC 6.1.1.5; KEGG R03656; BiGG ILETRS, ILETRSm, ILS1; Rhea 11060, 11061, 11062, 11063; also called Isoleucyl-tRNA synthetase; isoleucine--trna ligase; isoleucyl-tRNA synthetase; not balanced as written (MI:C:10/H:16/O:13/P:2/R:1|CI:-1)
isoleucine-tRNA ligase (rxn19948): ATP + L-Isoleucine + ILE-tRNAs <=> PPi + AMP + H+ + Charged-ILE-tRNAs. EC 6.1.1.5; MetaCyc ISOLEUCINE--TRNA-LIGASE-RXN; also called L-isoleucine:tRNAIle ligase (AMP-forming); isoleucine translase; isoleucine-tRNA synthetase; isoleucine-transfer RNA ligase
isoleucyl-tRNA synthetase, mitochondrial (rxn30401): ATP + L-Isoleucine + tRNA(Ile) <=> PPi + AMP + H+ + L-Isoleucyl-tRNA(Ile). EC 6.1.1.5; KEGG R03656; BiGG ILETRS, ILETRSm, ILS1; Rhea 11060, 11061, 11062, 11063; also called Isoleucyl-tRNA synthetase; L-Isoleucine:tRNA(Ile) ligase (AMP-forming); isoleucine--trna ligase; isoleucyl-tRNA synthetase; not balanced as written (MI:C:10/H:16/O:13/P:2/R:1|CI:-1); obsolete duplicate of rxn06440
ISOLEUCINE--TRNA-LIGASE-RXN.d (rxn38160): ATP + L-Isoleucine + ILE-tRNAs <=> PPi + AMP + H+ + Charged-ILE-tRNAs. EC 6.1.1.5; MetaCyc ISOLEUCINE--TRNA-LIGASE-RXN; also called L-isoleucine:tRNAIle ligase (AMP-forming); isoleucine translase; isoleucine-tRNA ligase; isoleucine-tRNA synthetase; obsolete duplicate of rxn19948
unnamed reaction (rxn48235): ATP + L-Isoleucine + ILE-tRNAs <=> PPi + AMP. EC 6.1.1.5; MetaCyc ISOLEUCINE--TRNA-LIGASE-RXN; not balanced as written (MI:C:-34/H:-47/N:-12/O:-22/P:-3/R:-1|CI:1)
L-Lysine:tRNALys ligase (AMP-forming) (rxn06442): ATP + L-Lysine + tRNA(Lys) <=> PPi + AMP + L-Lysyl-tRNA. EC 6.1.1.6; KEGG R03658; BiGG KRS1, MSK1; Rhea 20792, 20793, 20794, 20795; also called Lysyl-tRNA synthetase; Lysyl-tRNA synthetase,; lysine--trna ligase; not balanced as written (MI:C:5/H:11/N:-5/O:13/P:2/R:2|CI:-2)
Lysyl-tRNA synthetase (rxn08857): ATP + L-Lysine + tRNA(Lys) <=> PPi + AMP + L-Lysine-tRNA (Lys). EC 6.1.1.6; BiGG LYSTRS, LYSTRSm
lysine-tRNA synthetase (rxn20058): ATP + L-Lysine + LYS-tRNAs <=> PPi + AMP + H+ + Charged-LYS-tRNAs. EC 6.1.1.6; MetaCyc LYSINE--TRNA-LIGASE-RXN; also called L-lysine-transfer RNA ligase; L-lysine:tRNALys ligase (AMP-forming); Lysine translase; Lysine--tRNA ligase
Lysine--tRNA ligase (rxn27973): ATP + L-Lysine + LYS-tRNAs <=> PPi + AMP + H+ + Charged-LYS-tRNAs. EC 6.1.1.6; MetaCyc LYSINE--TRNA-LIGASE-RXN; also called L-lysine-transfer RNA ligase; L-lysine:tRNALys ligase (AMP-forming); Lysine translase; Lysyl-tRNA synthetase; obsolete duplicate of rxn20058, rxn38169
Lysyl-tRNA synthetase, mitochondrial (rxn30164): ATP + L-Lysine + tRNA(Lys) <=> PPi + AMP + L-Lysyl-tRNA. EC 6.1.1.6; KEGG R03658; BiGG KRS1, MSK1; Rhea 20792, 20793, 20794, 20795; also called L-Lysine:tRNALys ligase (AMP-forming); Lysyl-tRNA synthetase; Lysyl-tRNA synthetase,; lysine--trna ligase; not balanced as written (MI:C:5/H:11/N:-5/O:13/P:2/R:2|CI:-2); obsolete duplicate of rxn06442
Lysyl-tRNA synthetase, mitochondrial (rxn30405): ATP + L-Lysine + tRNA(Lys) <=> PPi + AMP + L-Lysine-tRNA (Lys). EC 6.1.1.6; BiGG LYSTRS, LYSTRSm; also called Lysyl-tRNA synthetase; obsolete duplicate of rxn08857
LYSINE--TRNA-LIGASE-RXN.d (rxn38169): ATP + L-Lysine + LYS-tRNAs <=> PPi + AMP + H+ + Charged-LYS-tRNAs. EC 6.1.1.6; MetaCyc LYSINE--TRNA-LIGASE-RXN; also called L-lysine-transfer RNA ligase; L-lysine:tRNALys ligase (AMP-forming); Lysine translase; Lysine--tRNA ligase; obsolete duplicate of rxn20058, rxn27973
unnamed reaction (rxn42935): ATP + L-Lysine + LYS-tRNAs <=> PPi + AMP. EC 6.1.1.6; MetaCyc LYSINE--TRNA-LIGASE-RXN; not balanced as written (MI:C:-34/H:-49/N:-13/O:-22/P:-3/R:-1)
L-Alanine:tRNA(Ala) ligase (AMP-forming) (rxn06300): ATP + L-Alanine + tRNA(Ala) <=> PPi + AMP + H+ + L-Alanyl-tRNA. EC 6.1.1.7; KEGG R03038; BiGG ALA1, ALATRS; Rhea 12540, 12541, 12542, 12543; also called Alanyl-tRNA synthetase; alanine---tRNA ligase; alanine--trna ligase; not balanced as written (MI:C:5/H:12/N:-5/O:13/P:2/R:2|CI:-1)
alanyl-transfer ribonucleic acid synthetase (rxn19082): ATP + L-Alanine + ALA-tRNAs <=> PPi + AMP + H+ + Charged-ALA-tRNAs. EC 6.1.1.7; MetaCyc ALANINE--TRNA-LIGASE-RXN; also called Ala-tRNA synthetase; AlaRS; Alanine translase; Alanine--tRNA ligase
Alanyl-tRNA synthetase (rxn27696): ATP + L-Alanine + ALA-tRNAs <=> PPi + AMP + H+ + Charged-ALA-tRNAs. EC 6.1.1.7; MetaCyc ALANINE--TRNA-LIGASE-RXN; also called Ala-tRNA synthetase; AlaRS; Alanine translase; Alanine--tRNA ligase; obsolete duplicate of rxn19082, rxn38027
alanine---tRNA ligase (rxn34556): ATP + L-Alanine + tRNA(Ala) <=> PPi + AMP + H+ + L-Alanyl-tRNA. EC 6.1.1.7; KEGG R03038; BiGG ALA1, ALATRS; Rhea 12540, 12541, 12542, 12543; also called Alanyl-tRNA synthetase; L-Alanine:tRNA(Ala) ligase (AMP-forming); alanine--trna ligase; not balanced as written (MI:C:5/H:12/N:-5/O:13/P:2/R:2|CI:-1); obsolete duplicate of rxn06300
ALANINE--TRNA-LIGASE-RXN.d (rxn38027): ATP + L-Alanine + ALA-tRNAs <=> PPi + AMP + H+ + Charged-ALA-tRNAs. EC 6.1.1.7; MetaCyc ALANINE--TRNA-LIGASE-RXN; also called Ala-tRNA synthetase; AlaRS; Alanine translase; Alanine--tRNA ligase; obsolete duplicate of rxn19082, rxn27696
unnamed reaction (rxn48506): ATP + L-Alanine + ALA-tRNAs <=> PPi + AMP. EC 6.1.1.7; MetaCyc ALANINE--TRNA-LIGASE-RXN; not balanced as written (MI:C:-31/H:-41/N:-12/O:-22/P:-3/R:-1|CI:1)
L-Valine:tRNAVal ligase (AMP-forming) (rxn06449): ATP + L-Valine + tRNA(Val) <=> PPi + AMP + H+ + L-Valyl-tRNA(Val). EC 6.1.1.9; KEGG R03665; BiGG VALTRS, VALTRSm, VAS1; Rhea 10704, 10705, 10706, 10707; also called Valyl-tRNA synthetase; valine---tRNA ligase; valine--trna ligase; valyl-tRNA synthetase; not balanced as written (MI:C:10/H:16/O:13/P:2/R:1|CI:-1)
valine translase (rxn27438): ATP + L-Valine + VAL-tRNAs <=> PPi + AMP + H+ + Charged-VAL-tRNAs. EC 6.1.1.9; MetaCyc VALINE--TRNA-LIGASE-RXN; also called L-valine:tRNAVal ligase (AMP-forming); valine transfer ribonucleate ligase; valine-tRNA ligase; valyl-tRNA synthetase
valyl-tRNA synthetase, mitochondrial (rxn30448): ATP + L-Valine + tRNA(Val) <=> PPi + AMP + H+ + L-Valyl-tRNA(Val). EC 6.1.1.9; KEGG R03665; BiGG VALTRS, VALTRSm, VAS1; Rhea 10704, 10705, 10706, 10707; also called L-Valine:tRNAVal ligase (AMP-forming); Valyl-tRNA synthetase; valine---tRNA ligase; valine--trna ligase; not balanced as written (MI:C:10/H:16/O:13/P:2/R:1|CI:-1); obsolete duplicate of rxn06449, rxn35534
valine---tRNA ligase, chloroplast (rxn35534): ATP + L-Valine + tRNA(Val) <=> PPi + AMP + H+ + L-Valyl-tRNA(Val). EC 6.1.1.9; KEGG R03665; BiGG VALTRS, VALTRSm, VAS1; Rhea 10704, 10705, 10706, 10707; also called L-Valine:tRNAVal ligase (AMP-forming); Valyl-tRNA synthetase; valine---tRNA ligase; valine--trna ligase; not balanced as written (MI:C:10/H:16/O:13/P:2/R:1|CI:-1); obsolete duplicate of rxn06449, rxn30448
unnamed reaction (rxn44277): ATP + L-Valine + VAL-tRNAs <=> PPi + AMP. EC 6.1.1.9; MetaCyc VALINE--TRNA-LIGASE-RXN; not balanced as written (MI:C:-33/H:-45/N:-12/O:-22/P:-3/R:-1|CI:1)
L-Methionine:tRNAMet ligase (AMP-forming) (rxn06443): ATP + L-Methionine + tRNA(Met) <=> PPi + AMP + H+ + L-Methionyl-tRNA. EC 6.1.1.10; KEGG R03659; BiGG MES1, METTRS, METTRSm, MSM1; Rhea 13481, 13482, 13483, 13484; also called Methionyl-tRNA synthetase; methionine--trna ligase; not balanced as written (MI:C:10/H:16/O:13/P:2/R:1|CI:-1)
Selenomethionine:tRNAMet ligase (AMP-forming) (rxn06781): ATP + 2 H+ + Selenomethionine + tRNA(Met) <=> PPi + AMP + Selenomethionyl-tRNA(Met). EC 6.1.1.10; KEGG R04773; not balanced as written (MI:C:10/H:13/O:13/P:2/R:1|CI:-4)
methionine-tRNA ligase (rxn20194): ATP + L-Methionine + MET-tRNAs <=> PPi + AMP + H+ + Charged-MET-tRNAs. EC 6.1.1.10; MetaCyc METHIONINE--TRNA-LIGASE-RXN; also called L-methionine:tRNAMet ligase (AMP-forming); MetRS; Methionine translase; Methionyl-tRNA synthetase
methionyl-transfer RNA synthetase (rxn27995): ATP + L-Methionine + MET-tRNAs <=> PPi + AMP + H+ + Charged-MET-tRNAs. EC 6.1.1.10; MetaCyc METHIONINE--TRNA-LIGASE-RXN; also called L-methionine:tRNAMet ligase (AMP-forming); MetRS; Methionine translase; Methionyl-tRNA synthetase; obsolete duplicate of rxn20194, rxn27996
methionyl-transfer RNA synthetase (rxn27996): ATP + L-Methionine + MET-tRNAs <=> PPi + AMP + H+ + Charged-MET-tRNAs. EC 6.1.1.10; MetaCyc METHIONINE--TRNA-LIGASE-RXN; also called L-methionine:tRNAMet ligase (AMP-forming); MetRS; Methionine translase; Methionyl-tRNA synthetase; obsolete duplicate of rxn20194, rxn27995
Methionyl-tRNA synthetase, mitochondrial (rxn30165): ATP + L-Methionine + tRNA(Met) <=> PPi + AMP + H+ + L-Methionyl-tRNA. EC 6.1.1.10; KEGG R03659; BiGG MES1, METTRS, METTRSm, MSM1; Rhea 13481, 13482, 13483, 13484; also called L-Methionine:tRNAMet ligase (AMP-forming); Methionyl-tRNA synthetase; methionine--trna ligase; not balanced as written (MI:C:10/H:16/O:13/P:2/R:1|CI:-1); obsolete duplicate of rxn06443
unnamed reaction (rxn41178): ATP + L-Methionine + ALA-tRNAs <=> PPi + AMP + H+ + L-methionyl-tRNAfmet. EC 6.1.1.10; MetaCyc RXN-16165
L-Serine:tRNA(Ser) ligase (AMP-forming) (rxn06446): ATP + L-Serine + tRNA(Ser) <=> PPi + AMP + 2 H+ + L-Seryl-tRNA(Ser). EC 6.1.1.11; KEGG R03662; BiGG DIA1, SERTRS, SES1; Rhea 12292, 12293, 12294, 12295; also called Seryl-tRNA synthetase; serine--trna ligase; not balanced as written (MI:C:5/H:13/N:-5/O:13/P:2/R:2)
Seryl-tRNA synthetase (selenocystein) (rxn09249): ATP + L-Serine + tRNA(SeCys) <=> PPi + AMP + L-Seryl-tRNA(Sec). EC 6.1.1.11; BiGG SERTRS2; also called selenocysteine---tRNA ligase; not balanced as written (MI:C:5/H:11/N:-5/O:13/P:2/R:2|CI:-2)
L-serine:tRNASec ligase (AMP-forming) (rxn11747): ATP + L-Serine + tRNA(Sec) <=> PPi + AMP + L-Seryl-tRNA(Sec). EC 6.1.1.11; KEGG R08218; Rhea 42580, 42581, 42582, 42583; not balanced as written (MI:C:5/H:10/N:-3/O:14/P:2/R:3/S:-1|CI:-2)
RXN0-2161.c (rxn26009): ATP + L-Serine + H+ + SEC-tRNAs <=> PPi + AMP + L-seryl-SEC-tRNAs. EC 6.1.1.11; MetaCyc RXN0-2161; not balanced as written (CPDFORMERROR)
seryl-tRNA synthetase (rxn27105): ATP + L-Serine + SER-tRNAs <=> PPi + AMP + 2 H+ + Charged-SER-tRNAs. EC 6.1.1.11; MetaCyc SERINE--TRNA-LIGASE-RXN; also called L-serine:tRNASer ligase (AMP-forming); SerRS; serine translase; serine-tRNA ligase
L-serine:tRNASec ligase (AMP-forming) (rxn31730): ATP + L-Serine + tRNA(Sec) <=> 2 ADP + PPi + AMP + L-Seryl-tRNA(Sec). EC 6.1.1.11; not balanced as written (MI:C:25/H:34/N:7/O:34/P:6/R:3/S:-1|CI:-8)
selenocysteine---tRNA ligase (rxn35491): ATP + L-Serine + tRNA(SeCys) <=> PPi + AMP + L-Seryl-tRNA(Sec). EC 6.1.1.11; BiGG SERTRS2; also called Seryl-tRNA synthetase (selenocystein); not balanced as written (MI:C:5/H:11/N:-5/O:13/P:2/R:2|CI:-2); obsolete duplicate of rxn09249
RXN0-2161.d (rxn38524): ATP + L-Serine + H+ + SEC-tRNAs <=> PPi + AMP + L-seryl-SEC-tRNAs. EC 6.1.1.11; MetaCyc RXN0-2161; not balanced as written (CPDFORMERROR); obsolete duplicate of rxn26009
SERINE--TRNA-LIGASE-RXN.d (rxn38707): ATP + L-Serine + SER-tRNAs <=> PPi + AMP + 2 H+ + Charged-SER-tRNAs. EC 6.1.1.11; MetaCyc SERINE--TRNA-LIGASE-RXN; also called L-serine:tRNASer ligase (AMP-forming); SerRS; serine translase; serine-tRNA ligase; obsolete duplicate of rxn27105
unnamed reaction (rxn43380): ATP + L-Serine + SER-tRNAs <=> PPi + AMP. EC 6.1.1.11; MetaCyc SERINE--TRNA-LIGASE-RXN; not balanced as written (MI:C:-31/H:-41/N:-12/O:-23/P:-3/R:-1|CI:1)
L-Aspartate:tRNA(Asp) ligase (AMP-forming) (rxn06936): ATP + L-Aspartate + tRNA(Asp) <=> PPi + AMP + H+ + L-Aspartyl-tRNA(Asp). EC 6.1.1.12, 6.1.1.23; KEGG R05577; BiGG ASPTRS, ASPTRSm, DPS1, MSD1; Rhea 19649, 19650, 19651, 19652; also called Aspartyl-tRNA synthetase; aspartate--trna ligase; not balanced as written (MI:C:5/H:12/N:-5/O:13/P:2/R:2|CI:-1)
aspartic acid translase (rxn19211): ATP + L-Aspartate + ASP-tRNAs <=> PPi + AMP + H+ + Charged-ASP-tRNAs. EC 6.1.1.12; MetaCyc ASPARTATE--TRNA-LIGASE-RXN; also called Aspartate--tRNA ligase; Aspartyl-tRNA synthetase; L-aspartate:tRNAAsp ligase (AMP-forming); aspartate-tRNA ligase